Text mining of the figure suggests these Homo sapiens genes: ZHX1, AKR1C3, CXCL10, IRF1, RPS27A, IRF7, PRMT1, UBE2W, DDX24, IDO1, IFNG, STAT1, RELA, JUN, IFNGR1, IRF2, NFKB1, PIAS1, IRF3

Caption: Squares indicate the signature genes, red outline highlights genes involved in the immune system pathway. Node colors are related to Gene Ontology terms as shown in the legend.
Paper: An integrative approach for the identification of prognostic and predictive biomarkers in rectal cancer. Marco Agostini, et al. Oncotarget. 2015 Oct 20;6(32):32561-32574. PMC4741712, Figure 2
Pathway figure: An integrative approach for the identification of prognostic and predictive biomarkers in rectal cancer
